Type: complex
Organism: Homo sapiens

Curated causal relations that act on it:
- UTP-A complex (complex: NOL11, WDR75, UTP15, HEATR1, WDR43, UTP4) up-regulates the activity of [this complex] by binding.
  Evidence (PMID 29414516; Homo sapiens): The small subunit processome is the first precursor of the small eukaryotic ribosomal subunit. Eukaryotic ribosome biogenesis is initiated by the seven-subunit UtpA complex (Utp4, Utp5, Utp8, Utp9, Utp10, Utp15 & Utp17). UtpA binding and the presence of additional parts of the 5′ ETS appear to be required for the subsequent recruitment of the six-subunit UtpB complex (Utp1/Pwp2, Utp6, Utp12, Utp13, Utp18 & Utp21) and the U3 snoRNP (U3 snoRNA, Nop1/fibrillarin, Snu13, Nop56 & Nop58)
- PWP2 (Periodic tryptophan protein 2 homolog) is a component of [this complex].
  Evidence (PMID 29414516; Homo sapiens): The small subunit processome is the first precursor of the small eukaryotic ribosomal subunit. Eukaryotic ribosome biogenesis is initiated by the seven-subunit UtpA complex (Utp4, Utp5, Utp8, Utp9, Utp10, Utp15 & Utp17). UtpA binding and the presence of additional parts of the 5′ ETS appear to be required for the subsequent recruitment of the six-subunit UtpB complex (Utp1/Pwp2, Utp6, Utp12, Utp13, Utp18 & Utp21) and the U3 snoRNP (U3 snoRNA, Nop1/fibrillarin, Snu13, Nop56 & Nop58)
- TBL3 (Transducin beta-like protein 3) is a component of [this complex].
  Evidence (PMID 29414516; Homo sapiens): The small subunit processome is the first precursor of the small eukaryotic ribosomal subunit. Eukaryotic ribosome biogenesis is initiated by the seven-subunit UtpA complex (Utp4, Utp5, Utp8, Utp9, Utp10, Utp15 & Utp17). UtpA binding and the presence of additional parts of the 5′ ETS appear to be required for the subsequent recruitment of the six-subunit UtpB complex (Utp1/Pwp2, Utp6, Utp12, Utp13, Utp18 & Utp21) and the U3 snoRNP (U3 snoRNA, Nop1/fibrillarin, Snu13, Nop56 & Nop58)
- UTP18 (U3 small nucleolar RNA-associated protein 18 homolog) is a component of [this complex].
  Evidence (PMID 29414516; Homo sapiens): The small subunit processome is the first precursor of the small eukaryotic ribosomal subunit. Eukaryotic ribosome biogenesis is initiated by the seven-subunit UtpA complex (Utp4, Utp5, Utp8, Utp9, Utp10, Utp15 & Utp17). UtpA binding and the presence of additional parts of the 5′ ETS appear to be required for the subsequent recruitment of the six-subunit UtpB complex (Utp1/Pwp2, Utp6, Utp12, Utp13, Utp18 & Utp21) and the U3 snoRNP (U3 snoRNA, Nop1/fibrillarin, Snu13, Nop56 & Nop58)
- UTP6 (U3 small nucleolar RNA-associated protein 6 homolog) is a component of [this complex].
  Evidence (PMID 29414516; Homo sapiens): The small subunit processome is the first precursor of the small eukaryotic ribosomal subunit. Eukaryotic ribosome biogenesis is initiated by the seven-subunit UtpA complex (Utp4, Utp5, Utp8, Utp9, Utp10, Utp15 & Utp17). UtpA binding and the presence of additional parts of the 5′ ETS appear to be required for the subsequent recruitment of the six-subunit UtpB complex (Utp1/Pwp2, Utp6, Utp12, Utp13, Utp18 & Utp21) and the U3 snoRNP (U3 snoRNA, Nop1/fibrillarin, Snu13, Nop56 & Nop58)
- WDR3 (WD repeat-containing protein 3) is a component of [this complex].
  Evidence (PMID 29414516; Homo sapiens): The small subunit processome is the first precursor of the small eukaryotic ribosomal subunit. Eukaryotic ribosome biogenesis is initiated by the seven-subunit UtpA complex (Utp4, Utp5, Utp8, Utp9, Utp10, Utp15 & Utp17). UtpA binding and the presence of additional parts of the 5′ ETS appear to be required for the subsequent recruitment of the six-subunit UtpB complex (Utp1/Pwp2, Utp6, Utp12, Utp13, Utp18 & Utp21) and the U3 snoRNP (U3 snoRNA, Nop1/fibrillarin, Snu13, Nop56 & Nop58)
- WDR36 (WD repeat-containing protein 36) is a component of [this complex].
  Evidence (PMID 29414516; Homo sapiens): The small subunit processome is the first precursor of the small eukaryotic ribosomal subunit. Eukaryotic ribosome biogenesis is initiated by the seven-subunit UtpA complex (Utp4, Utp5, Utp8, Utp9, Utp10, Utp15 & Utp17). UtpA binding and the presence of additional parts of the 5′ ETS appear to be required for the subsequent recruitment of the six-subunit UtpB complex (Utp1/Pwp2, Utp6, Utp12, Utp13, Utp18 & Utp21) and the U3 snoRNP (U3 snoRNA, Nop1/fibrillarin, Snu13, Nop56 & Nop58)

Regulated entity: UTP-B complex
Identifier: SIGNOR-C588
Members: TBL3, PWP2, UTP6, WDR3, UTP18, WDR36